PLCB1: innate immunity interactions
Curated in InnateDB. Organism: Homo sapiens.

- LYL1 interacts with PLCB1 (physical association; PLCB1 dna). chromatin immunoprecipitation array, lymphocyte, chronic myeloid leukemia cell line, PMID 18160048
- PLCB1 interacts with CEBPD (physical association; PLCB1 dna). chromatin immunoprecipitation array, keratinocyte, breast, PMID 21072181
- PLCB1 interacts with CREB1 (physical association; PLCB1 dna). chromatin immunoprecipitation array, lymphocyte, chronic myeloid leukemia cell line, PMID 18160048